Text mining of the figure suggests these Homo sapiens genes: GRM5, NCOR1, MTOR, SREBF1

Caption: Schematic representation of the hypothetical mechanism proposed for the changes observed in SREBP-1 and PPAR-α******protein expression. mTOR has a central role in lipid metabolism; dysregulation of mTOR signaling has been observed in obesity, diabetes, cancer and fatty liver diseases. The modulatory mTOR role involves the modulation of SREBP-1 and PPAR-α expression. mGluR5 has been found to activate the mTOR pathway in hippocampal slices, suggesting that the same pathway might be replicated also in hepatocytes.
Paper: The selective blockade of metabotropic glutamate receptor-5 attenuates fat accumulation in an in vitro model of benign steatosis. Andrea Ferrigno, et al. Eur J Histochem. 2020 Oct 19;64(4):3175. PMC7662107, F6
Pathway figure: Hypothetical mechanism proposed for the changes observed in SREBP-1 and PPARA******protein expression
